MNXR157659: Galactolipid galactosyltransferase(16:1(9Z)/16:0)

Reaction: 1,2-Diacyl-sn-glycerol(16:1(9Z)/16:2(9Z,12Z)) (MNXM1091521) + Digalactosyl-diacylglycerol(16:1(9Z)/16:0) (MNXM1092839) = 1,2-Diacyl-3-O-galactosyl-sn-glycerol(16:1(9Z)/16:0) (MNXM1093366) + 1,2-Diacyl-3-O-galactosyl-sn-glycerol(16:1(9Z)/16:2(9Z,12Z)) (MNXM1093367)
Not balanced or not checked.
Compounds:
- 1,2-Diacyl-sn-glycerol(16:1(9Z)/16:2(9Z,12Z)) (MNXM1091521; biggM:12dgr1619Z162n4)
- Digalactosyl-diacylglycerol(16:1(9Z)/16:0) (MNXM1092839; biggM:dgdg1619Z160)
- 1,2-Diacyl-3-O-galactosyl-sn-glycerol(16:1(9Z)/16:0) (MNXM1093366; biggM:mgdg1619Z160)
- 1,2-Diacyl-3-O-galactosyl-sn-glycerol(16:1(9Z)/16:2(9Z,12Z)) (MNXM1093367; biggM:mgdg1619Z162n4)

The same reaction in each source database:
- BiGG GGGT_HDE_PALM_10_h (Galactolipid galactosyltransferase(16:1(9Z)/16:0)): Digalactosyl-diacylglycerol(16:1(9Z)/16:0) + 1,2-Diacyl-sn-glycerol(16:1(9Z)/16:2(9Z,12Z)) = 1,2-Diacyl-3-O-galactosyl-sn-glycerol(16:1(9Z)/16:0) + 1,2-Diacyl-3-O-galactosyl-sn-glycerol(16:1(9Z)/16:2(9Z,12Z))
